Organism: Mus musculus
Source: CORUM
Cell line: NIH3T3 cells
Purification: cosedimentation through density gradients; pull down
Reference: PMID 15696166

Subunits (4):
- Hdac2 (histone deacetylase 2): Histone deacetylase 2
- Mecp2 (methyl CpG binding protein 2): Methyl-CpG-binding protein 2
- Sin3a (SIN3 transcription regulator family member A): Paired amphipathic helix protein Sin3a
- Smarca2 (SWI/SNF related BAF chromatin remodeling complex subunit ATPase 2): Putative uncharacterized protein

Complex: Hdac2-Mecp2-Sin3a-Smarca2 complex
Transcriptional repression of methylated genes can be mediated by the methyl-CpG binding protein MeCP2. Both Sin3a and HDAC2 coeluted with MeCP2 and components of the Brm complex. MeCP2, Brm and HDAC2 colocalize in mouse interphase nuclei.
Synonyms: Hdac2-Mecp2-Sin3a-Brm complex
Functions: negative regulation of transcription, DNA-templated; chromatin remodeling; interphase
